# SERCA1
Class: transporter
Family: P2A P-type ATPases: Ca2+-ATPases
Genes: human ATP2A1; mouse Atp2a1; rat Atp2a1

Ligands:
- CDN1163 (allosteric modulator, activation; pEC50 5.2; rabbit; PMID 34297466)
- TGN4 (allosteric modulator, negative; pIC50 8.9; human; PMID 15828839)